phosphoglucosamine mutase
Rhea reaction RHEA:23424 (part 1 of 3)

Enzyme classification: EC 5.4.2.10, phosphoglucosamine mutase
Equation: alpha-D-glucosamine 1-phosphate = D-glucosamine 6-phosphate
Participants:
- alpha-D-glucosamine 1-phosphate [α-D-glucosamine 1-phosphate(1−)]: CHEBI:58516; formula C6H13NO8P, charge -1; SMILES [NH3+][C@H]1[C@@H](OP(=O)([O-])[O-])O[C@H](CO)[C@@H](O)[C@@H]1O
- D-glucosamine 6-phosphate [2-ammonio-2-deoxy-D-glucopyranose 6-phosphate(1−)]: CHEBI:58725; formula C6H13NO8P, charge -1; SMILES [NH3+][C@H]1C(O)O[C@H](COP(=O)([O-])[O-])[C@@H](O)[C@@H]1O
Reaction SMILES (left to right): [NH3+][C@H]1[C@@H](OP(=O)([O-])[O-])O[C@H](CO)[C@@H](O)[C@@H]1O>>[NH3+][C@H]1C(O)O[C@H](COP(=O)([O-])[O-])[C@@H](O)[C@@H]1O
Status: approved, chemically balanced.
Gene Ontology function: GO:0008966 phosphoglucosamine mutase activity
Cross-references: EcoCyc 5.4.2.10-RXN; MetaCyc 5.4.2.10-RXN; KEGG R02060

Enzymes curated in Swiss-Prot (687 proteins, 681 organisms):
- Escherichia coli (strain K12): glmM, Phosphoglucosamine mutase (P31120; physiological direction left-to-right and right-to-left; experimental; PMID:10231382)
- Methanococcus maripaludis (strain DSM 14266 / JCM 13030 / NBRC 101832 / S2 / LL): glmM, Phosphoglucosamine mutase (Q6LYB4; experimental; PMID:18263721)
- Staphylococcus aureus (strain COL): glmM, Phosphoglucosamine mutase (Q5HE43; experimental; PMID:9286983)
- Staphylococcus aureus (strain NCTC 8325 / PS 47): glmM, Phosphoglucosamine mutase (P0C0V7; experimental; PMID:9925512)
- Sulfurisphaera tokodaii (strain DSM 16993 / JCM 10545 / NBRC 100140 / 7) (Sulfolobus tokodaii): STK_02420, Phosphoglucosamine/phosphogalactosamine mutase (Q976E4; experimental; PMID:29507091)
- Acaryochloris marina (strain MBIC 11017): glmM, Phosphoglucosamine mutase (B0C132; by sequence model)
- Acetivibrio thermocellus (strain ATCC 27405 / DSM 1237 / JCM 9322 / NBRC 103400 / NCIMB 10682 / NRRL B-4536 / VPI 7372) (Clostridium thermocellum): glmM, Phosphoglucosamine mutase (A3DEL6; by sequence model)
- Acidiphilium cryptum (strain JF-5): glmM, Phosphoglucosamine mutase (A5FWQ4; by sequence model)
- Acidothermus cellulolyticus (strain ATCC 43068 / DSM 8971 / 11B): glmM, Phosphoglucosamine mutase (A0LRQ7; by sequence model)
- Acidovorax ebreus (strain TPSY) (Diaphorobacter sp. (strain TPSY)): glmM, Phosphoglucosamine mutase (B9MI07; by sequence model)
- Acidovorax sp. (strain JS42): glmM, Phosphoglucosamine mutase (A1W8G7; by sequence model)
- Acinetobacter baumannii (strain AB0057): glmM, Phosphoglucosamine mutase (B7ICC7; by sequence model)
- Acinetobacter baumannii (strain AB307-0294): glmM, Phosphoglucosamine mutase (B7GV90; by sequence model)
- Acinetobacter baumannii (strain ACICU): glmM, Phosphoglucosamine mutase (B2I1H8; by sequence model)
- Acinetobacter baumannii (strain ATCC 17978 / DSM 105126 / CIP 53.77 / LMG 1025 / NCDC KC755 / 5377): glmM, Phosphoglucosamine mutase (A3M9W5; by sequence model)
- Acinetobacter baumannii (strain AYE): glmM, Phosphoglucosamine mutase (B0V9C8; by sequence model)
- Acinetobacter baumannii (strain SDF): glmM, Phosphoglucosamine mutase (B0VNX9; by sequence model)
- Acinetobacter baylyi (strain ATCC 33305 / BD413 / ADP1): glmM, Phosphoglucosamine mutase (Q6F717; by sequence model)
- Actinobacillus pleuropneumoniae serotype 3 (strain JL03): glmM, Phosphoglucosamine mutase (B0BR43; by sequence model)
- Actinobacillus pleuropneumoniae serotype 5b (strain L20): glmM, Phosphoglucosamine mutase (A3N2A2; by sequence model)
- Actinobacillus pleuropneumoniae serotype 7 (strain AP76): glmM, Phosphoglucosamine mutase (B3H286; by sequence model)
- Actinobacillus succinogenes (strain ATCC 55618 / DSM 22257 / CCUG 43843 / 130Z): glmM, Phosphoglucosamine mutase (A6VP84; by sequence model)
- Aeromonas hydrophila subsp. hydrophila (strain ATCC 7966 / DSM 30187 / BCRC 13018 / CCUG 14551 / JCM 1027 / KCTC 2358 / NCIMB 9240 / NCTC 8049): glmM, Phosphoglucosamine mutase (A0KNE8; by sequence model)
- Aeromonas salmonicida (strain A449): glmM, Phosphoglucosamine mutase (A4SJR0; by sequence model)
- Afipia carboxidovorans (strain ATCC 49405 / DSM 1227 / KCTC 32145 / OM5) (Oligotropha carboxidovorans): glmM, Phosphoglucosamine mutase (B6JIL2; by sequence model)
- Agrobacterium fabrum (strain C58 / ATCC 33970) (Agrobacterium tumefaciens (strain C58)): glmM, Phosphoglucosamine mutase (Q8U9L9; by sequence model)
- Albidiferax ferrireducens (strain ATCC BAA-621 / DSM 15236 / T118) (Rhodoferax ferrireducens): glmM, Phosphoglucosamine mutase (Q21WW5; by sequence model)
- Alcanivorax borkumensis (strain ATCC 700651 / DSM 11573 / NCIMB 13689 / SK2): glmM, Phosphoglucosamine mutase (Q0VSS6; by sequence model)
- Aliarcobacter butzleri (strain RM4018) (Arcobacter butzleri): glmM, Phosphoglucosamine mutase (A8EQZ2; by sequence model)
- Aliivibrio fischeri (strain ATCC 700601 / ES114) (Vibrio fischeri): glmM, Phosphoglucosamine mutase (Q5E7M0; by sequence model)
- Aliivibrio fischeri (strain MJ11) (Vibrio fischeri): glmM, Phosphoglucosamine mutase (B5FA75; by sequence model)
- Aliivibrio salmonicida (strain LFI1238) (Vibrio salmonicida (strain LFI1238)): glmM, Phosphoglucosamine mutase (B6END8; by sequence model)
- Alkalilimnicola ehrlichii (strain ATCC BAA-1101 / DSM 17681 / MLHE-1): glmM, Phosphoglucosamine mutase (Q0A772; by sequence model)
- Alkaliphilus metalliredigens (strain QYMF): glmM, Phosphoglucosamine mutase (A6TW06; by sequence model)
- Alkaliphilus oremlandii (strain OhILAs) (Clostridium oremlandii (strain OhILAs)): glmM, Phosphoglucosamine mutase (A8MJD2; by sequence model)
- Anaeromyxobacter dehalogenans (strain 2CP-C): glmM, Phosphoglucosamine mutase (Q2IHZ5; by sequence model)
- Anaeromyxobacter sp. (strain Fw109-5): glmM, Phosphoglucosamine mutase (A7HCU0; by sequence model)
- Anaplasma marginale (strain Florida): glmM, Phosphoglucosamine mutase (B9KJ94; by sequence model)
- Anaplasma marginale (strain St. Maries): glmM, Phosphoglucosamine mutase (Q5PA34; by sequence model)
- Anoxybacillus flavithermus (strain DSM 21510 / WK1): glmM, Phosphoglucosamine mutase (B7GIY9; by sequence model)
- Aromatoleum aromaticum (strain DSM 19018 / LMG 30748 / EbN1) (Azoarcus sp. (strain EbN1)): glmM, Phosphoglucosamine mutase (Q5P1F7; by sequence model)
- Arthrobacter sp. (strain FB24): glmM, Phosphoglucosamine mutase (A0JZ25; by sequence model)
- Azoarcus olearius: glmM, Phosphoglucosamine mutase (A1K5A1; by sequence model)
- Azorhizobium caulinodans (strain ATCC 43989 / DSM 5975 / JCM 20966 / LMG 6465 / NBRC 14845 / NCIMB 13405 / ORS 571): glmM, Phosphoglucosamine mutase (A8HUR7; by sequence model)
- Azotobacter vinelandii (strain DJ / ATCC BAA-1303): glmM, Phosphoglucosamine mutase (C1DFL3; by sequence model)
- Bacillus anthracis: glmM, Phosphoglucosamine mutase (Q81VN7; by sequence model)
- Bacillus anthracis (strain A0248): glmM, Phosphoglucosamine mutase (C3PAL5; by sequence model)
- Bacillus anthracis (strain CDC 684 / NRRL 3495): glmM, Phosphoglucosamine mutase (C3LJZ1; by sequence model)
- Bacillus cereus (strain 03BB102): glmM, Phosphoglucosamine mutase (C1EU11; by sequence model)
- Bacillus cereus (strain AH187): glmM, Phosphoglucosamine mutase (B7HQZ0; by sequence model)
- Bacillus cereus (strain AH820): glmM, Phosphoglucosamine mutase (B7JL64; by sequence model)
- Bacillus cereus (strain ATCC 10987 / NRS 248): glmM, Phosphoglucosamine mutase (Q73F50; by sequence model)
- Bacillus cereus (strain ATCC 14579 / DSM 31 / CCUG 7414 / JCM 2152 / NBRC 15305 / NCIMB 9373 / NCTC 2599 / NRRL B-3711): glmM, Phosphoglucosamine mutase (Q81J03; by sequence model)
- Bacillus cereus (strain B4264): glmM, Phosphoglucosamine mutase (B7HJK3; by sequence model)
- Bacillus cereus (strain G9842): glmM, Phosphoglucosamine mutase (B7ITV9; by sequence model)
- Bacillus cereus (strain Q1): glmM, Phosphoglucosamine mutase (B9J0F1; by sequence model)
- Bacillus cereus (strain ZK / E33L): glmM, Phosphoglucosamine mutase (Q63H45; by sequence model)
- Bacillus cytotoxicus (strain DSM 22905 / CIP 110041 / 391-98 / NVH 391-98): glmM, Phosphoglucosamine mutase (A7GK66; by sequence model)
- Bacillus licheniformis (strain ATCC 14580 / DSM 13 / JCM 2505 / CCUG 7422 / NBRC 12200 / NCIMB 9375 / NCTC 10341 / NRRL NRS-1264 / Gibson 46): glmM, Phosphoglucosamine mutase (Q65P47; by sequence model)
- Bacillus mycoides (strain KBAB4) (Bacillus weihenstephanensis): glmM, Phosphoglucosamine mutase (A9VPC3; by sequence model)
- Bacillus pumilus (strain SAFR-032): glmM, Phosphoglucosamine mutase (A8F9E6; by sequence model)
- Bacillus subtilis (strain 168): glmM, Phosphoglucosamine mutase (O34824; by sequence model)
- Bacillus thuringiensis (strain Al Hakam): glmM, Phosphoglucosamine mutase (A0R8M4; by sequence model)
- Bacillus thuringiensis subsp. konkukian (strain 97-27): glmM, Phosphoglucosamine mutase (Q6HPL3; by sequence model)
- Bacillus velezensis (strain DSM 23117 / BGSC 10A6 / LMG 26770 / FZB42) (Bacillus amyloliquefaciens subsp. plantarum): glmM, Phosphoglucosamine mutase (A7Z0V3; by sequence model)
- Bartonella bacilliformis (strain ATCC 35685 / KC583 / Herrer 020/F12,63): glmM, Phosphoglucosamine mutase (A1URA6; by sequence model)
- Bartonella henselae (strain ATCC 49882 / DSM 28221 / CCUG 30454 / Houston 1) (Rochalimaea henselae): glmM, Phosphoglucosamine mutase (Q6G5P7; by sequence model)
- Bartonella quintana (strain Toulouse) (Rochalimaea quintana): glmM, Phosphoglucosamine mutase (Q6FYQ7; by sequence model)
- Bartonella tribocorum (strain DSM 28219 / CCUG 45778 / CIP 105476 / IBS 506): glmM, Phosphoglucosamine mutase (A9IYI0; by sequence model)
- Baumannia cicadellinicola subsp. Homalodisca coagulata: glmM, Phosphoglucosamine mutase (Q1LSK5; by sequence model)
- Bdellovibrio bacteriovorus (strain ATCC 15356 / DSM 50701 / NCIMB 9529 / HD100): glmM, Phosphoglucosamine mutase (Q6MLS4; by sequence model)
- Beijerinckia indica subsp. indica (strain ATCC 9039 / DSM 1715 / NCIMB 8712): glmM, Phosphoglucosamine mutase (B2IGB3; by sequence model)
- Bifidobacterium adolescentis (strain ATCC 15703 / DSM 20083 / NCTC 11814 / E194a): glmM, Phosphoglucosamine mutase (A1A2Z2; by sequence model)
- Bifidobacterium animalis subsp. lactis (strain AD011): glmM, Phosphoglucosamine mutase (B8DWH9; by sequence model)
- Bifidobacterium longum (strain DJO10A): glmM, Phosphoglucosamine mutase (B3DTC2; by sequence model)
- Bifidobacterium longum (strain NCC 2705): glmM, Phosphoglucosamine mutase (Q8G533; by sequence model)
- Bifidobacterium longum subsp. infantis (strain ATCC 15697 / DSM 20088 / JCM 1222 / NCTC 11817 / S12): glmM, Phosphoglucosamine mutase (B7GUF2; by sequence model)
- Blochmanniella floridana: glmM, Phosphoglucosamine mutase (Q7VQM5; by sequence model)
- Blochmanniella pennsylvanica (strain BPEN): glmM, Phosphoglucosamine mutase (Q493U0; by sequence model)
- Bordetella avium (strain 197N): glmM, Phosphoglucosamine mutase (Q2KVQ6; by sequence model)
- Bordetella bronchiseptica (strain ATCC BAA-588 / NCTC 13252 / RB50) (Alcaligenes bronchisepticus): glmM, Phosphoglucosamine mutase (Q7WMD0; by sequence model)
- Bordetella parapertussis (strain 12822 / ATCC BAA-587 / NCTC 13253): glmM, Phosphoglucosamine mutase (Q7W8R3; by sequence model)
- Bordetella pertussis (strain Tohama I / ATCC BAA-589 / NCTC 13251): glmM, Phosphoglucosamine mutase (Q7VZ59; by sequence model)
- Bordetella petrii (strain ATCC BAA-461 / DSM 12804 / CCUG 43448 / CIP 107267 / Se-1111R): glmM, Phosphoglucosamine mutase (A9HYU0; by sequence model)
- Bradyrhizobium diazoefficiens (strain JCM 10833 / BCRC 13528 / IAM 13628 / NBRC 14792 / USDA 110): glmM, Phosphoglucosamine mutase (Q89DN1; by sequence model)
- Bradyrhizobium sp. (strain BTAi1 / ATCC BAA-1182): glmM, Phosphoglucosamine mutase (A5ECX6; by sequence model)
- Bradyrhizobium sp. (strain ORS 278): glmM, Phosphoglucosamine mutase (A4Z0D8; by sequence model)
- Brevibacillus brevis (strain 47 / JCM 6285 / NBRC 100599): glmM, Phosphoglucosamine mutase (C0ZIM8; by sequence model)
- Brucella abortus (strain 2308): glmM, Phosphoglucosamine mutase (Q2YQH8; by sequence model)
- Brucella abortus biovar 1 (strain 9-941): glmM, Phosphoglucosamine mutase (Q57BJ0; by sequence model)
- Brucella anthropi (strain ATCC 49188 / DSM 6882 / CCUG 24695 / JCM 21032 / LMG 3331 / NBRC 15819 / NCTC 12168 / Alc 37) (Ochrobactrum anthropi): glmM, Phosphoglucosamine mutase (A6WY87; by sequence model)
- Brucella canis (strain ATCC 23365 / NCTC 10854 / RM-666): glmM, Phosphoglucosamine mutase (A9M7I9; by sequence model)
- Brucella melitensis biotype 1 (strain ATCC 23456 / CCUG 17765 / NCTC 10094 / 16M): glmM, Phosphoglucosamine mutase (Q8YIU8; by sequence model)
- Brucella ovis (strain ATCC 25840 / 63/290 / NCTC 10512): glmM, Phosphoglucosamine mutase (A5VS47; by sequence model)
- Brucella suis (strain ATCC 23445 / NCTC 10510): glmM, Phosphoglucosamine mutase (A9WWG7; by sequence model)
- Brucella suis biovar 1 (strain 1330): glmM, Phosphoglucosamine mutase (Q8FZ13; by sequence model)
- Buchnera aphidicola subsp. Acyrthosiphon pisum (strain 5A): glmM, Phosphoglucosamine mutase (B8D9G5; by sequence model)
- Buchnera aphidicola subsp. Acyrthosiphon pisum (strain APS) (Acyrthosiphon pisum symbiotic bacterium): glmM, Phosphoglucosamine mutase (P57461; by sequence model)
- Buchnera aphidicola subsp. Acyrthosiphon pisum (strain Tuc7): glmM, Phosphoglucosamine mutase (B8D7R7; by sequence model)
- Buchnera aphidicola subsp. Baizongia pistaciae (strain Bp): glmM, Phosphoglucosamine mutase (Q89AF3; by sequence model)
- Burkholderia ambifaria (strain ATCC BAA-244 / DSM 16087 / CCUG 44356 / LMG 19182 / AMMD) (Burkholderia cepacia (strain AMMD)): glmM, Phosphoglucosamine mutase (Q0BGI9; by sequence model)
- Burkholderia ambifaria (strain MC40-6): glmM, Phosphoglucosamine mutase (B1YMW5; by sequence model)
- Burkholderia cenocepacia (strain ATCC BAA-245 / DSM 16553 / LMG 16656 / NCTC 13227 / J2315 / CF5610) (Burkholderia cepacia (strain J2315)): glmM, Phosphoglucosamine mutase (B4E5F6; by sequence model)
- Burkholderia cenocepacia (strain HI2424): glmM, Phosphoglucosamine mutase (A0K6C4; by sequence model)
- Burkholderia lata (strain ATCC 17760 / DSM 23089 / LMG 22485 / NCIMB 9086 / R18194 / 383): glmM, Phosphoglucosamine mutase (Q39HM9; by sequence model)
- Burkholderia mallei (strain ATCC 23344): glmM, Phosphoglucosamine mutase (Q62L77; by sequence model)
- Burkholderia mallei (strain NCTC 10229): glmM, Phosphoglucosamine mutase (A2S3Q4; by sequence model)
- Burkholderia mallei (strain NCTC 10247): glmM, Phosphoglucosamine mutase (A3MIQ6; by sequence model)
- Burkholderia mallei (strain SAVP1): glmM, Phosphoglucosamine mutase (A1V322; by sequence model)
- Burkholderia multivorans (strain ATCC 17616 / 249): glmM, Phosphoglucosamine mutase (A9ACL5; by sequence model)
- Burkholderia orbicola (strain AU 1054): glmM, Phosphoglucosamine mutase (Q1BXC7; by sequence model)
- Burkholderia orbicola (strain MC0-3): glmM, Phosphoglucosamine mutase (B1JZF2; by sequence model)
- Burkholderia pseudomallei (strain 1106a): glmM, Phosphoglucosamine mutase (A3NTW6; by sequence model)
- Burkholderia pseudomallei (strain 1710b): glmM, Phosphoglucosamine mutase (Q3JTT2; by sequence model)
- Burkholderia pseudomallei (strain 668): glmM, Phosphoglucosamine mutase (A3N856; by sequence model)
- Burkholderia pseudomallei (strain K96243): glmM, Phosphoglucosamine mutase (Q63V83; by sequence model)
- Burkholderia thailandensis (strain ATCC 700388 / DSM 13276 / CCUG 48851 / CIP 106301 / E264): glmM, Phosphoglucosamine mutase (Q2SUW3; by sequence model)
- Burkholderia vietnamiensis (strain G4 / LMG 22486) (Burkholderia cepacia (strain R1808)): glmM, Phosphoglucosamine mutase (A4JDA9; by sequence model)
- Caldanaerobacter subterraneus subsp. tengcongensis (strain DSM 15242 / JCM 11007 / NBRC 100824 / MB4) (Thermoanaerobacter tengcongensis): glmM, Phosphoglucosamine mutase (Q8R840; by sequence model)
- Caldicellulosiruptor bescii (strain ATCC BAA-1888 / DSM 6725 / KCTC 15123 / Z-1320) (Anaerocellum thermophilum): glmM, Phosphoglucosamine mutase (B9MMU5; by sequence model)
- Caldicellulosiruptor saccharolyticus (strain ATCC 43494 / DSM 8903 / Tp8T 6331): glmM, Phosphoglucosamine mutase (A4XH45; by sequence model)
- Campylobacter concisus (strain 13826): glmM, Phosphoglucosamine mutase (A7ZB08; by sequence model)
- Campylobacter curvus (strain 525.92): glmM, Phosphoglucosamine mutase (A7GW10; by sequence model)
- Campylobacter fetus subsp. fetus (strain 82-40): glmM, Phosphoglucosamine mutase (A0RRK2; by sequence model)
- Campylobacter hominis (strain ATCC BAA-381 / DSM 21671 / CCUG 45161 / LMG 19568 / NCTC 13146 / CH001A): glmM, Phosphoglucosamine mutase (A7I458; by sequence model)
- Campylobacter jejuni (strain RM1221): glmM, Phosphoglucosamine mutase (Q5HWA7; by sequence model)
- Campylobacter jejuni subsp. doylei (strain ATCC BAA-1458 / RM4099 / 269.97): glmM, Phosphoglucosamine mutase (A7H514; by sequence model)
- Campylobacter jejuni subsp. jejuni serotype O:2 (strain ATCC 700819 / NCTC 11168): glmM, Phosphoglucosamine mutase (Q9PIE2; by sequence model)
- Campylobacter jejuni subsp. jejuni serotype O:23/36 (strain 81-176): glmM, Phosphoglucosamine mutase (A1VY80; by sequence model)
- Campylobacter jejuni subsp. jejuni serotype O:6 (strain 81116 / NCTC 11828): glmM, Phosphoglucosamine mutase (A8FKE8; by sequence model)
- Campylobacter lari (strain RM2100 / D67 / ATCC BAA-1060): glmM, Phosphoglucosamine mutase (B9KE78; by sequence model)
- Carboxydothermus hydrogenoformans (strain ATCC BAA-161 / DSM 6008 / Z-2901): glmM, Phosphoglucosamine mutase (Q3AAK3; by sequence model)
- Caulobacter sp. (strain K31): glmM, Phosphoglucosamine mutase (B0T1V6; by sequence model)
- Caulobacter vibrioides (strain ATCC 19089 / CIP 103742 / CB 15) (Caulobacter crescentus): glmM, Phosphoglucosamine mutase (Q9ABV3; by sequence model)
- Caulobacter vibrioides (strain NA1000 / CB15N) (Caulobacter crescentus): glmM, Phosphoglucosamine mutase (B8GXK7; by sequence model)
- Cellvibrio japonicus (strain Ueda107) (Pseudomonas fluorescens subsp. cellulosa): glmM, Phosphoglucosamine mutase (B3PLQ1; by sequence model)
- Cereibacter sphaeroides (strain ATCC 17023 / DSM 158 / JCM 6121 / CCUG 31486 / LMG 2827 / NBRC 12203 / NCIMB 8253 / ATH 2.4.1.) (Rhodobacter sphaeroides): glmM, Phosphoglucosamine mutase (Q3J5C2; by sequence model)
- Cereibacter sphaeroides (strain ATCC 17025 / ATH 2.4.3) (Rhodobacter sphaeroides): glmM, Phosphoglucosamine mutase (A4WQ91; by sequence model)
- Cereibacter sphaeroides (strain ATCC 17029 / ATH 2.4.9) (Rhodobacter sphaeroides): glmM, Phosphoglucosamine mutase (A3PH12; by sequence model)
- Cereibacter sphaeroides (strain KD131 / KCTC 12085) (Rhodobacter sphaeroides): glmM, Phosphoglucosamine mutase (B9KM35; by sequence model)
- Chelativorans sp. (strain BNC1): glmM, Phosphoglucosamine mutase (Q11DI7; by sequence model)
- Chlamydia abortus (strain DSM 27085 / S26/3) (Chlamydophila abortus): glmM, Phosphoglucosamine mutase (Q5L588; by sequence model)
- Chlamydia caviae (strain ATCC VR-813 / DSM 19441 / 03DC25 / GPIC) (Chlamydophila caviae): glmM, Phosphoglucosamine mutase (Q821Z6; by sequence model)
- Chlamydia felis (strain Fe/C-56) (Chlamydophila felis): glmM, Phosphoglucosamine mutase (Q255P2; by sequence model)
- Chlamydia muridarum (strain MoPn / Nigg): glmM, Phosphoglucosamine mutase (Q9PLA5; by sequence model)
- Chlamydia pneumoniae (Chlamydophila pneumoniae): glmM, Phosphoglucosamine mutase (Q9Z6U1; by sequence model)
- Chlamydia trachomatis serovar A (strain ATCC VR-571B / DSM 19440 / HAR-13): glmM, Phosphoglucosamine mutase (Q3KKM5; by sequence model)
- Chlamydia trachomatis serovar D (strain ATCC VR-885 / DSM 19411 / UW-3/Cx): glmM, Phosphoglucosamine mutase (O84822; by sequence model)
- Chlamydia trachomatis serovar L2 (strain ATCC VR-902B / DSM 19102 / 434/Bu): glmM, Phosphoglucosamine mutase (B0B944; by sequence model)
- Chlamydia trachomatis serovar L2b (strain UCH-1/proctitis): glmM, Phosphoglucosamine mutase (B0BAS3; by sequence model)
- Chromobacterium violaceum (strain ATCC 12472 / DSM 30191 / JCM 1249 / CCUG 213 / NBRC 12614 / NCIMB 9131 / NCTC 9757 / MK): glmM, Phosphoglucosamine mutase (Q7NRI6; by sequence model)
- Chromohalobacter israelensis (strain ATCC BAA-138 / DSM 3043 / CIP 106854 / NCIMB 13768 / 1H11) (Chromohalobacter salexigens): glmM, Phosphoglucosamine mutase (Q1QSY5; by sequence model)
- Citrifermentans bemidjiense (strain ATCC BAA-1014 / DSM 16622 / JCM 12645 / Bem) (Geobacter bemidjiensis): glmM, Phosphoglucosamine mutase (B5EHA7; by sequence model)
- Citrobacter koseri (strain ATCC BAA-895 / CDC 4225-83 / SGSC4696): glmM, Phosphoglucosamine mutase (A8AQ65; by sequence model)
- Clavibacter michiganensis subsp. michiganensis (strain NCPPB 382): glmM, Phosphoglucosamine mutase (A5CU74; by sequence model)
- Clavibacter sepedonicus (Clavibacter michiganensis subsp. sepedonicus): glmM, Phosphoglucosamine mutase (B0RB78; by sequence model)
- Clostridioides difficile (strain 630) (Peptoclostridium difficile): glmM, Phosphoglucosamine mutase (Q18CL0; by sequence model)
- Clostridium acetobutylicum (strain ATCC 824 / DSM 792 / JCM 1419 / IAM 19013 / LMG 5710 / NBRC 13948 / NRRL B-527 / VKM B-1787 / 2291 / W): glmM, Phosphoglucosamine mutase (Q97LS0; by sequence model)
- Clostridium beijerinckii (strain ATCC 51743 / NCIMB 8052) (Clostridium acetobutylicum): glmM, Phosphoglucosamine mutase (A6LPX0; by sequence model)
- Clostridium botulinum (strain 657 / Type Ba4): glmM, Phosphoglucosamine mutase (C3KVJ0; by sequence model)
- Clostridium botulinum (strain ATCC 19397 / Type A): glmM, Phosphoglucosamine mutase (A7FZ14; by sequence model)
- Clostridium botulinum (strain Alaska E43 / Type E3): glmM, Phosphoglucosamine mutase (B2UYH3; by sequence model)
- Clostridium botulinum (strain Eklund 17B / Type B): glmM, Phosphoglucosamine mutase (B2TIN7; by sequence model)
- Clostridium botulinum (strain Hall / ATCC 3502 / NCTC 13319 / Type A): glmM, Phosphoglucosamine mutase (A5I7E5; by sequence model)
- Clostridium botulinum (strain Kyoto / Type A2): glmM, Phosphoglucosamine mutase (C1FMP0; by sequence model)
- Clostridium botulinum (strain Langeland / NCTC 10281 / Type F): glmM, Phosphoglucosamine mutase (A7GJ15; by sequence model)
- Clostridium botulinum (strain Loch Maree / Type A3): glmM, Phosphoglucosamine mutase (B1KSG4; by sequence model)
- Clostridium botulinum (strain Okra / Type B1): glmM, Phosphoglucosamine mutase (B1IG08; by sequence model)
- Clostridium kluyveri (strain ATCC 8527 / DSM 555 / NBRC 12016 / NCIMB 10680 / K1): glmM, Phosphoglucosamine mutase (A5N4Y9; by sequence model)
- Clostridium kluyveri (strain NBRC 12016): glmM, Phosphoglucosamine mutase (B9DYJ3; by sequence model)
- Clostridium novyi (strain NT): glmM, Phosphoglucosamine mutase (A0PXZ6; by sequence model)
- Clostridium perfringens (strain 13 / Type A): glmM, Phosphoglucosamine mutase (Q8XHZ5; by sequence model)
- Clostridium perfringens (strain ATCC 13124 / DSM 756 / JCM 1290 / NCIMB 6125 / NCTC 8237 / Type A): glmM, Phosphoglucosamine mutase (Q0TMX1; by sequence model)
- Clostridium perfringens (strain SM101 / Type A): glmM, Phosphoglucosamine mutase (Q0SQL7; by sequence model)
- Clostridium tetani (strain Massachusetts / E88): glmM, Phosphoglucosamine mutase (Q890U1; by sequence model)
- Colwellia psychrerythraea (strain 34H / ATCC BAA-681) (Vibrio psychroerythus): glmM, Phosphoglucosamine mutase (Q47YJ7; by sequence model)
- Corynebacterium aurimucosum (strain ATCC 700975 / DSM 44827 / CIP 107346 / CN-1) (Corynebacterium nigricans): glmM, Phosphoglucosamine mutase (C3PL50; by sequence model)
- Corynebacterium diphtheriae (strain ATCC 700971 / NCTC 13129 / Biotype gravis): glmM, Phosphoglucosamine mutase (Q6NJ50; by sequence model)
- Corynebacterium efficiens (strain DSM 44549 / YS-314 / AJ 12310 / JCM 11189 / NBRC 100395): glmM, Phosphoglucosamine mutase (Q8FS18; by sequence model)
- Corynebacterium glutamicum (strain ATCC 13032 / DSM 20300 / JCM 1318 / BCRC 11384 / CCUG 27702 / LMG 3730 / NBRC 12168 / NCIMB 10025 / NRRL B-2784 / 534): glmM, Phosphoglucosamine mutase (Q8NST4; by sequence model)
- Corynebacterium glutamicum (strain R): glmM, Phosphoglucosamine mutase (A4QBS5; by sequence model)
- Corynebacterium jeikeium (strain K411): glmM, Phosphoglucosamine mutase (Q4JTD7; by sequence model)
- Corynebacterium urealyticum (strain ATCC 43042 / DSM 7109): glmM, Phosphoglucosamine mutase (B1VEZ9; by sequence model)
- Coxiella burnetii (strain CbuG_Q212) (Coxiella burnetii (strain Q212)): glmM, Phosphoglucosamine mutase (B6IZD8; by sequence model)
- Coxiella burnetii (strain CbuK_Q154) (Coxiella burnetii (strain Q154)): glmM, Phosphoglucosamine mutase (B6J7Z9; by sequence model)
- Coxiella burnetii (strain Dugway 5J108-111): glmM, Phosphoglucosamine mutase (A9KGE3; by sequence model)
- Coxiella burnetii (strain RSA 331 / Henzerling II): glmM, Phosphoglucosamine mutase (A9N8M1; by sequence model)
- Coxiella burnetii (strain RSA 493 / Nine Mile phase I): glmM, Phosphoglucosamine mutase (Q83BY7; by sequence model)
- Crocosphaera subtropica (strain ATCC 51142 / BH68) (Cyanothece sp. (strain ATCC 51142)): glmM, Phosphoglucosamine mutase (B1WR00; by sequence model)
- Cronobacter sakazakii (strain ATCC BAA-894) (Enterobacter sakazakii): glmM, Phosphoglucosamine mutase (A7MIM5; by sequence model)
- Cupriavidus metallidurans (strain ATCC 43123 / DSM 2839 / NBRC 102507 / CH34) (Ralstonia metallidurans): glmM, Phosphoglucosamine mutase (Q1LLB1; by sequence model)
- Cupriavidus necator (strain ATCC 17699 / DSM 428 / KCTC 22496 / NCIMB 10442 / H16 / Stanier 337) (Ralstonia eutropha): glmM, Phosphoglucosamine mutase (Q0K8Y7; by sequence model)
- Cupriavidus pinatubonensis (strain JMP 134 / LMG 1197) (Cupriavidus necator (strain JMP 134)): glmM, Phosphoglucosamine mutase (Q46ZA1; by sequence model)
- Cupriavidus taiwanensis (strain DSM 17343 / BCRC 17206 / CCUG 44338 / CIP 107171 / LMG 19424 / R1) (Ralstonia taiwanensis (strain LMG 19424)): glmM, Phosphoglucosamine mutase (B3R1R9; by sequence model)
- Cutibacterium acnes (strain DSM 16379 / KPA171202) (Propionibacterium acnes): glmM, Phosphoglucosamine mutase (Q6A6T5; by sequence model)
- Dechloromonas aromatica (strain RCB): glmM, Phosphoglucosamine mutase (Q47HH9; by sequence model)
- Deinococcus deserti (strain DSM 17065 / CIP 109153 / LMG 22923 / VCD115): glmM, Phosphoglucosamine mutase (C1CWA3; by sequence model)
- Deinococcus geothermalis (strain DSM 11300 / CIP 105573 / AG-3a): glmM, Phosphoglucosamine mutase (Q1IXS5; by sequence model)
- Deinococcus radiodurans (strain ATCC 13939 / DSM 20539 / JCM 16871 / CCUG 27074 / LMG 4051 / NBRC 15346 / NCIMB 9279 / VKM B-1422 / R1): glmM, Phosphoglucosamine mutase (Q9RSQ3; by sequence model)
- Delftia acidovorans (strain DSM 14801 / SPH-1): glmM, Phosphoglucosamine mutase (A9BMK7; by sequence model)
- Desulfitobacterium hafniense (strain Y51): glmM, Phosphoglucosamine mutase (Q24NW7; by sequence model)
- Desulforamulus reducens (strain ATCC BAA-1160 / DSM 100696 / MI-1) (Desulfotomaculum reducens): glmM, Phosphoglucosamine mutase (A4J190; by sequence model)
- Desulforapulum autotrophicum (strain ATCC 43914 / DSM 3382 / VKM B-1955 / HRM2) (Desulfobacterium autotrophicum): glmM, Phosphoglucosamine mutase (C0QGV9; by sequence model)
- Desulforudis audaxviator (strain MP104C): glmM, Phosphoglucosamine mutase (B1I1Y5; by sequence model)
- Desulfotalea psychrophila (strain LSv54 / DSM 12343): glmM, Phosphoglucosamine mutase (Q6AMQ5; by sequence model)
- Desulfovibrio desulfuricans (strain ATCC 27774 / DSM 6949 / MB): glmM, Phosphoglucosamine mutase (B8J1K3; by sequence model)
- Dichelobacter nodosus (strain VCS1703A): glmM, Phosphoglucosamine mutase (A5EUT6; by sequence model)
- Dictyoglomus thermophilum (strain ATCC 35947 / DSM 3960 / H-6-12): glmM, Phosphoglucosamine mutase (B5YDY1; by sequence model)
- Dictyoglomus turgidum (strain DSM 6724 / Z-1310): glmM, Phosphoglucosamine mutase (B8E222; by sequence model)
- Dinoroseobacter shibae (strain DSM 16493 / NCIMB 14021 / DFL 12): glmM, Phosphoglucosamine mutase (A8LS40; by sequence model)
- Ectopseudomonas mendocina (strain ymp) (Pseudomonas mendocina): glmM, Phosphoglucosamine mutase (A4XYE5; by sequence model)
- Edwardsiella ictaluri (strain 93-146): glmM, Phosphoglucosamine mutase (C5BFB3; by sequence model)
- Enterobacter sp. (strain 638): glmM, Phosphoglucosamine mutase (A4WEY7; by sequence model)
- Erwinia tasmaniensis (strain DSM 17950 / CFBP 7177 / CIP 109463 / NCPPB 4357 / Et1/99): glmM, Phosphoglucosamine mutase (B2VGT8; by sequence model)
- Erythrobacter litoralis (strain HTCC2594): glmM, Phosphoglucosamine mutase (Q2N850; by sequence model)
- Escherichia coli (strain 55989 / EAEC): glmM, Phosphoglucosamine mutase (B7LHN9; by sequence model)
- Escherichia coli (strain ATCC 8739 / DSM 1576 / NBRC 3972 / NCIMB 8545 / WDCM 00012 / Crooks): glmM, Phosphoglucosamine mutase (B1IQU7; by sequence model)
- Escherichia coli (strain K12 / DH10B): glmM, Phosphoglucosamine mutase (B1XGY6; by sequence model)
- Escherichia coli (strain K12 / MC4100 / BW2952): glmM, Phosphoglucosamine mutase (C4ZSR5; by sequence model)
- Escherichia coli (strain SE11): glmM, Phosphoglucosamine mutase (B6I1P9; by sequence model)
- Escherichia coli (strain SMS-3-5 / SECEC): glmM, Phosphoglucosamine mutase (B1LFS6; by sequence model)
- Escherichia coli (strain UTI89 / UPEC): glmM, Phosphoglucosamine mutase (Q1R6G2; by sequence model)
- Escherichia coli O127:H6 (strain E2348/69 / EPEC): glmM, Phosphoglucosamine mutase (B7UJ69; by sequence model)
- Escherichia coli O139:H28 (strain E24377A / ETEC): glmM, Phosphoglucosamine mutase (A7ZS72; by sequence model)
